Type: protein
Organism: Homo sapiens

Curated causal relations that act on it:
GLI2 (Transcription activator GLI2) increases the expression of [this protein] by transcriptional regulation (indirect).
  Evidence (PMID 23530031; Homo sapiens): Regulation of the bone-restricted IFITM-like (Bril) gene transcription by Sp and Gli family members and CpG methylation. Bril transcription is activated by Sp1, Sp3, OSX, and GLI2 and by CpG demethylation.

SP1 (Transcription factor Sp1) increases the expression of [this protein] by transcriptional regulation (indirect).
  Evidence (PMID 23530031; Homo sapiens): Regulation of the bone-restricted IFITM-like (Bril) gene transcription by Sp and Gli family members and CpG methylation. Bril transcription is activated by Sp1, Sp3, OSX, and GLI2 and by CpG demethylation.

SP3 (Transcription factor Sp3) increases the expression of [this protein] by transcriptional regulation (indirect).
  Evidence (PMID 23530031; Homo sapiens): Regulation of the bone-restricted IFITM-like (Bril) gene transcription by Sp and Gli family members and CpG methylation. Bril transcription is activated by Sp1, Sp3, OSX, and GLI2 and by CpG demethylation.

SP7 (Transcription factor Sp7) increases the expression of [this protein] by transcriptional regulation (indirect).
  Evidence (PMID 23530031; Homo sapiens): Regulation of the bone-restricted IFITM-like (Bril) gene transcription by Sp and Gli family members and CpG methylation. Bril transcription is activated by Sp1, Sp3, OSX, and GLI2 and by CpG demethylation.

Regulated entity: IFITM5
Identifier: A6NNB3
Protein name: Interferon-induced transmembrane protein 5